Trichoderma reesei Contains a Biosynthetic Gene Cluster That Encodes the Antifungal Agent Ilicicolin H
Trichoderma reesei Contains a Biosynthetic Gene Cluster That Encodes the Antifungal Agent Ilicicolin H. Mary L. Shenouda, et al. J Fungi (Basel). 2021 Dec;7(12):1034. PMC8705728, SF1

Overall predicted pathway showing production of new compounds 11, 12 and 14 in A. oryzae NSAR1.
